Candidate Homo sapiens genes, from OCR of the figure and alias matching: TNF, STK39, SLC12A1, OSR1, OXSR1, OSER1

Caption: Uromodulin regulates salt reabsorption via NKCC2 (Na+-K+-2Cl− cotransporter). Two mechanistic approaches studied through preclinical models show that uromodulin regulates NKCC2 (Na+-K+-2Cl− cotransporter) via activation (phosphorylation) of SPAK (STE20/SPS1–related proline/alanine-rich kinase) and OSR1 (oxidative stress response 1 kinase), and inhibition of TNF (tumor necrosis factor)-alpha. The red and green dotted arrow represents indirect signaling pathway for inhibition and activation, respectively.
Paper: Role of Uromodulin in Salt-Sensitive Hypertension. Sheon Mary, et al. Hypertension. 2022 Nov;79(11):2419-2429. PMC9553220, F2
Pathway figure: Uromodulin in Salt-Sensitive Hypertension
